Relations of Homo sapiens 3-sn-phosphatidyl-L-serine in HumanCyc, through Pathway Commons
These relations were computed from reaction records, so a cited paper may support only one of the underlying steps.

3-sn-phosphatidyl-L-serine is used to produce fatty acid.